Pathway figure: Flii involvement in inflammation
Paper: Cytoskeletal Regulation of Inflammation and Its Impact on Skin Blistering Disease Epidermolysis Bullosa Acquisita. Zlatko Kopecki, et al. Int J Mol Sci. 2016 Jul;17(7):1116. PMC4964491, F3
Possible Homo sapiens genes, matched automatically to the figure's text: FLII, TLR4, MYD88, LRRFIP2, TRAF6

Caption: Schematic diagram of Flii involvement in inflammation. Flii is secreted in response to injury/LPS stimulation and current in vitro studies suggest that Flii can dampen TLR inflammatory pathway both extracellularily and intracellularily resulting in decreased TLR signalling, and pro-inflammatory cytokine production. The effects of Flii as a mediator of inflammation in the context of EBA have yet to be investigated. Red arrow pointing down means decreased, and red cross means inhibited.
